Organism: Homo sapiens

Regulation collected from pathway and interaction resources:
- ATM (Serine-protein kinase ATM) acts on [this gene product] [SPIKE; PMID 17525332]
- ATR (Serine/threonine-protein kinase ATR) acts on [this gene product] [SPIKE; PMID 18077418]
- AR (Androgen receptor) regulates transcription of [this gene product] [HTRIdb; PMID 20610535]
- EPAS1 (Endothelial PAS domain-containing protein 1) regulates transcription of [this gene product] [PAZAR; PMID 20061373]

Intercellular roles and location: intracellular

Target: YEATS2
Identifier: Q9ULM3
Protein name: YEATS domain-containing protein 2